MNXR143362: DM T antigen

Reaction: T antigen (core 1) [side 1] = T antigen (core 1) [side 2]
Mass and charge balanced. Transport between compartments.

The same reaction in each source database:
- BiGG SK_T_antigen_g (DM T antigen): T antigen (core 1) [model boundary] = T antigen (core 1) [Golgi]
